SEED subsystem: Murein hydrolase regulation and cell death

The cidABC and lrgAB operons regulate programmed cell lysis shown originally in Staphylococcus aureus. CidA is a pro-lytic protein that increases murein hydrolysis, whereas LrgA and/or LrgB is anti-lytic by the way of decreasing murein hydrolase activity. CidA and LrgA are proposed to be analogous to the holin/antiholins of bacteriophages and the Bax/Blc apoptotic system in eukaryota.

Literature:
The LysR-type transcriptional regulator, CidR, regulates stationary phase cell death in Staphylococcus aureus. Chaudhari SS Molecular microbiology 2016 Sep, PMID 27253847
Transcription of the Staphylococcus aureus cid and lrg murein hydrolase regulators is affected by sigma factor B. Rice KC Journal of bacteriology 2004 May, PMID 15126464
The Staphylococcus aureus cidAB operon: evaluation of its role in regulation of murein hydrolase activity and penicillin tolerance. Rice KC Journal of bacteriology 2003 Apr, PMID 12670989
The biological role of death and lysis in biofilm development. Bayles KW Nature reviews. Microbiology 2007 Sep, PMID 17694072